Target: coagulation factor XI
Class: enzyme
Family: Blood coagulation components; S1: Chymotrypsin
Genes: human F11; mouse F11; rat F11

Ligands:
abelacimab (antibody, inhibition; pKd 11.3; human; PMID 30923107)
abelacimab (antibody, inhibition; pKd 11.9; human; PMID 34714969, 30923107)
gruticibart (antibody, inhibition, selective; human; PMID 34086880)
osocimab (antibody, inhibition, selective; pKd 8.6; human; PMID 31655039)
EP-7041 (inhibitor, inhibition, selective; pIC50 8.1; human; PMID 32984829)
FXIa inhibitor 3f (inhibitor, inhibition; pKi 9.8; human; PMID 35862732)
alpha-ketothiazole analogue 36 (inhibitor, inhibition; pIC50 7.5; human; PMID 18053726)
milvexian (inhibitor, inhibition; pKi 10.0; human; PMID 34494428)
fesomersen (human; Synthesis reducer; PMID 38563414)